CD22 mediated BCR regulation

Organism: Homo sapiens
Source: Reactome R-HSA-5690714

BCR activation is highly regulated and coreceptors like CD22 (SIGLEC2) set a signalling threshold to prevent aberrant immune response and autoimmune disease (Cyster et al. 1997, Han et al. 2005). CD22 is a glycoprotein found on the surface of B cells during restricted stages of development. CD22 is a member of the receptors of the sialic acid-binding Ig-like lectin (Siglec) family which binds specifically to the terminal sequence N-acetylneuraminic acid alpha(2-6) galactose (NeuAc-alpha(2-6)-Gal) present on many B-cell glycoproteins (Powell et al. 1993, Sgroi et al. 1993). CD22 has seven immunoglobulin (Ig)-like extracellular domains and a cytoplasmic tail containing six tyrosines, three of which belong to the inhibitory immunoreceptor tyrosine-based inhibition motifs (ITIMs) sequences. Upon BCR cross-linking CD22 is rapidly tyrosine phosphorylated by the tyrosine kinase Lyn, thereby recruiting and activating tyrosine phosphatase, SHP-1 and inhibiting calcium signalling.
PMID: 8463235, 15133509, 7706299, 15378059, 9175829, 22566885, 8463234

Parent pathway: B Cell Activation

Steps, following the curated links (steps without a link are placed after those that make their inputs):

1. CD22 binds B-cell receptor
Reaction: CD22 + Antigen:p-BCR -> CD22:Antigen:p-BCR
Location: plasma membrane
Physical association of CD22 with the BCR seems to have direct involvement in the regulation of BCR signalling, as antibody-mediated clustering of CD22 with the BCR leads to dampened signaling (Smith et al. 1998), and evidence of their association has been obtained by confocal microscopy, coimmunoprecipitation and chemical crossing (Zhang et al. 2004, Phee et al. 2001, Peaker et al. 1993, Law et al. 1994, Leprince et al. 1993, Collins et al. 2006). Forced ligation of CD22 to the BCR dramatically increases CD22 phosphorylation and suppression of BCR signalling (Macauley, 2013). This is relevant to suppression of BCR signalling to membrane antigens on B cells that contain self sialic acids (Lanoue, 2002; Macauley 2013). CD22 ligand binding modulates its activity as a negative regulator of B cell signalling.
Where:
  Antigen:p-BCR = complex of p-BCR, Antigen
  p-BCR = complex of p-Y188,Y199-CD79A, IgM or IgD, p-Y196,Y207-CD79B
  p-Y188,Y199-CD79A: with O4'-phospho-L-tyrosine at 188, O4'-phospho-L-tyrosine at 199
  IgM or IgD = any of IgM, IgD
  IgM = complex of 2 Ig Antibody Light Chain, 2 IgM Heavy Chain
  Ig Antibody Light Chain = any of Ig Kappa, Ig Lambda
  Ig Kappa = complex of Ig Kappa Light Chain V Region, IGKC
  Ig Kappa Light Chain V Region = any of Ig kappa chain V region EV15 (IGKV5-2), Ig kappa chain V-I region AG (IGKV1D-33), Ig kappa chain V-I region AU (IGKV1D-33), Ig kappa chain V-I region BAN (IGKV1-16), Ig kappa chain V-I region DEE (IGKV1D-39), Ig kappa chain V-I region Daudi (IGKV1D-39), Ig kappa chain V-I region Gal (IGKV1-17), Ig kappa chain V-I region HK101 (IGKV1D-16), Ig kappa chain V-I region Wes (IGKV1D-12), Ig kappa chain V-II region Cum (IGKV2D-40), Ig kappa chain V-II region FR (IGKV2D-28), Ig kappa chain V-II region RPMI 6410 (IGKV2-30), Ig kappa chain V-III region B6 (IGKV3-20), Ig kappa chain V-III region POM (IGKV3-15), Ig kappa chain V-III region VG (IGKV3-11), IGKV4-1, IGKC, IGKV1-5, IGLV(23-?), IGKV A18 (IGKV2-29), IGKV1-12, IGKV2-28 (IGKV2D-28), IGKV2D-30, IGKV3D-20
  Ig Lambda = complex of Ig Lambda Light Chain V Region, Ig Lambda C region
  Ig Lambda Light Chain V Region = any of Ig lambda chain V region 4A (IGLV7-43), Ig lambda chain V-I region HA (IGLV1-47), Ig lambda chain V-I region NEW (IGLV1-51), Ig lambda chain V-I region NEWM (IGLV1-40), Ig lambda chain V-I region VOR (IGLV1-44), Ig lambda chain V-II region BOH (IGLV2-11), Ig lambda chain V-II region MGC (IGLV2-8), Ig lambda chain V-II region NEI (IGLV2-23), Ig lambda chain V-II region TOG (IGLV2-14), Ig lambda chain V-III region LOI (IGLV3-21), Ig lambda chain V-III region SH (IGLV3-19), Ig lambda chain V-IV region Bau (IGLV3-1), Ig lambda chain V-IV region Hil (IGLV3-25), Ig lambda chain V-IV region Kern (IGLV3-27), Ig lambda chain V-VI region AR (IGLV6-57)
  Ig Lambda C region = any of IGLC2, IGLC3, IGLC6, IGLC7, IGLC1
  IgM Heavy Chain = complex of Ig Heavy Chain V Region, IGHM
  Ig Heavy Chain V Region = any of Ig heavy chain V-I region EU (IGHV1-69), Ig heavy chain V-I region HG3 (IGHV1-46), Ig heavy chain V-II region ARH-77 (IGHV4-34), Ig heavy chain V-II region MCE (IGHV2-5), Ig heavy chain V-II region NEWM (IGHV4-59), Ig heavy chain V-II region OU (IGHV2-70), Ig heavy chain V-II region WAH (IGHV4-39), Ig heavy chain V-III region BRO (IGHV3-13), Ig heavy chain V-III region BUT (IGHV3-53), Ig heavy chain V-III region CAM (IGHV3-30), Ig heavy chain V-III region DOB (IGHV3-9), Ig heavy chain V-III region JON (IGHV3-7), Ig heavy chain V-III region KOL (IGHV3-33), Ig heavy chain V-III region TRO (IGHV3-11), Ig heavy chain V-III region WEA (IGHV3-48), IgH heavy chain V-III region VH26 precursor (IGHV3-23), IGHV7-81(1-?), IGHV(1-?), IGHV1-2
  IgD = complex of 2 Ig Antibody Light Chain, 2 IgD Heavy Chain
  IgD Heavy Chain = complex of Ig Heavy Chain V Region, IGHD
  p-Y196,Y207-CD79B: with O4'-phospho-L-tyrosine at 196, O4'-phospho-L-tyrosine at 207
  CD22:Antigen:p-BCR = complex of CD22, Antigen:p-BCR
PMID: 11807774, 7945784, 15240561, 23722906, 11713294, 11994425, 9480991, 7561031, 16369536, 8475064, 7706301
Followed by: step 2

2. LYN phosphorylates CD22
Reaction: CD22:Antigen:p-BCR [plasma membrane] + 3 ATP [cytosol] -> 3 ADP [cytosol] + p-Y762,807,822-CD22:Antigen:p-BCR [plasma membrane]
Enzyme or catalyst: MyrG2-PalmC3-LYN [plasma membrane], protein tyrosine kinase activity (EC 2.7.10.2)
After ligation of membrane-bound IgM, CD22 is quickly tyrosine phosphorylated on its cytoplasmic ITIM sequence (immunoreceptor tyrosine-based inhibition motif). The tyrosine kinase involved in CD22 phosphorylation is LYN, a member of the Src kinase family (Smith et al. 1998). The CD22 cytoplasmic tail contains six tyrosines, three of which belong to the ITIM sequence (Nitschke & Tsubata 2004).
Where:
  p-Y762,807,822-CD22:Antigen:p-BCR = complex of Antigen:p-BCR, p-Y762,807,822-CD22
  p-Y762,807,822-CD22: with O4'-phospho-L-tyrosine at 762, O4'-phospho-L-tyrosine at 807, O4'-phospho-L-tyrosine at 822
  MyrG2-PalmC3-LYN: with N-myristoylglycine at 2, S-palmitoyl-L-cysteine at 3
PMID: 15364057, 9601638, 9480991, 9547345
Followed by: step 3

3. SHP1 binds p-CD22
Reaction: PTPN6 [cytosol] + p-Y762,807,822-CD22:Antigen:p-BCR [plasma membrane] -> PTPN6:p-Y762,807,822-CD22:Antigen:p-BCR [plasma membrane]
The phosphorylated ITIMs of CD22 facilitates recruitment of the tyrosine phosphatase SHP1 (Src homology region 2 domain-containing phosphatase-1 also referred as PTPN6/Tyrosine-protein phosphatase non-receptor type 6), which down modulates BCR signalling (Doody et al. 1995). Activation of SHP1 regulates the strength of the BCR-induced Ca+2 signal. Regulation of Ca+2 signalling occurs both by dephosphorylation of intracellular SHP1 substrates which are important for triggering of Ca+2 signals (Adachi et al. 2001, Stebbins et al. 2003), as well as by a SHP1 dependent activation of the Ca+2 plasma membrane pump PMCA4 which controls termination of the signal (Muller et al. 2013, Ghosh et al. 2006).
Where:
  PTPN6:p-Y762,807,822-CD22:Antigen:p-BCR = complex of PTPN6, p-Y762,807,822-CD22:Antigen:p-BCR
PMID: 10453649, 11356834, 9890995, 23836650, 7618087, 11551923, 16497829

4. CD22 binds itself to form homo-oligomers
Reaction: 3 NAc-CD22 -> NAc-CD22 homo-oligomer
Location: plasma membrane
In resting B cells, CD22 is a prominent cis ligand for itself, forming CD22 homo-oligomers. Cross-linking experiments showed that CD22 primarily recognizes alpha2,6-linked sialic acid (2,6Sia or N-acetylneuraminic acid (NAc)) on neighboring CD22 molecules present on the same B-cell (Han et al. 2005). NH2-terminal immuno globulin (Ig) domains, Ig1 and Ig2, mediate 2,6Sia binding (Law et al. 1998, Jin et al. 2002). Thus, CD22 recognizes self structures and triggers inhibitory signals, which may be relevant for suppression of autoimmune B-cell responses.
Where:
  NAc-CD22: with N-acetylneuraminylated at 65
PMID: 11994425, 16408005, 7561031

Genes (67): CD22, CD79A, CD79B, IGHD, IGHM, IGHV, IGHV1-2, IGHV1-46, IGHV1-69, IGHV2-5, IGHV2-70, IGHV3-11, IGHV3-13, IGHV3-23, IGHV3-30, IGHV3-33, IGHV3-48, IGHV3-53, IGHV3-7, IGHV3-9, IGHV4-34, IGHV4-39, IGHV4-59, IGHV7-81, IGKC, IGKV1-12, IGKV1-16, IGKV1-17, IGKV1-5, IGKV1D-12, IGKV1D-16, IGKV1D-33, IGKV1D-39, IGKV2-29, IGKV2-30, IGKV2D-28, IGKV2D-30, IGKV2D-40, IGKV3-11, IGKV3-15, IGKV3-20, IGKV3D-20, IGKV4-1, IGKV5-2, IGLC1, IGLC2, IGLC3, IGLC6, IGLC7, IGLV, IGLV1-40, IGLV1-44, IGLV1-47, IGLV1-51, IGLV2-11, IGLV2-14, IGLV2-23, IGLV2-8, IGLV3-1, IGLV3-19, IGLV3-21, IGLV3-25, IGLV3-27, IGLV6-57, IGLV7-43, LYN, PTPN6